Enzyme: cyclooctat-9-en-7-ol synthase
EC 4.2.3.146
Class: Lyases > Carbon-oxygen lyases > Acting on phosphates
Systematic name: geranylgeranyl-diphosphate diphosphate-lyase (cyclooctat-9-en-7-ol-forming)
Also called: cotB2

[Reaction]
- geranylgeranyl diphosphate + H2O = cyclooctat-9-en-7-ol + diphosphate

[Reactions in KEGG]
- Geranylgeranyl diphosphate + H2O <=> Cyclooctat-9-en-7-ol + Diphosphate (R10763)

[Substrates]
- geranylgeranyl diphosphate; H2O

[Products]
- cyclooctat-9-en-7-ol; diphosphate

[Pathways]
- Biosynthesis of various other secondary metabolites (map00997)
- Metabolic pathways (map01100)
- Biosynthesis of secondary metabolites (map01110)

[Comment]
- Requires Mg2+. Isolated from the bacterium Streptomyces melanosporofaciens, where it is part of the biosynthesis of cyclooctatin, a potent inhibitor of lysophospholipase.

[Orthologs]
- cyclooctat-9-en-7-ol synthase (cotB2, K18686)

[History]
- EC 4.2.3.146 created 2014

[References]
- Kim SY et al. Cloning and heterologous expression of the cyclooctatin biosynthetic gene cluster afford a diterpene cyclase and two p450 hydroxylases. Chem Biol 16:736-43 (2009) PMID:19635410
- Zhang X et al. Crystallization and preliminary X-ray diffraction analysis of the diterpene cyclooctatin synthase (CYC) from Streptomyces sp. LZ35. Acta Crystallogr F Struct Biol Commun 70:366-9 (2014) PMID:24598929
- Janke R et al. The first structure of a bacterial diterpene cyclase: CotB2. Acta Crystallogr D Biol Crystallogr 70:1528-37 (2014) PMID:24914964
- Meguro A et al. An unusual terpene cyclization mechanism involving a carbon-carbon bond rearrangement. Angew Chem Int Ed Engl 54:4353-6 (2015) PMID:25689152
- Tomita T et al. Structural Insights into the CotB2-Catalyzed Cyclization of Geranylgeranyl Diphosphate to the Diterpene Cyclooctat-9-en-7-ol. ACS Chem Biol 12:1621-1628 (2017) PMID:28463490
